WSC2 (SGD:S000005227)
Organism: Saccharomyces cerevisiae S288C
Type: Gene Ontology causal activity model

Annotated activities:
- WSC2 acts in response to heat [mutant phenotype: PMID 10348843]
- WSC2 acts in fungal-type cell wall organization [mutant phenotype: PMID 10348843]
- WSC2 acts in Rho protein signal transduction [mutant phenotype: PMID 10348843]
- WSC2 has transmembrane signaling receptor activity [mutant phenotype: PMID 10430578]
Other statements:
- WSC2 (located in cellular bud) [direct assay: PMID 13679573]
- WSC2 (located in cytoplasm) [high throughput direct assay: PMID 11914276]
- WSC2 (located in fungal-type vacuole) [high throughput direct assay: PMID 26928762]
- WSC2 (located in mating projection tip) [high throughput direct assay: PMID 19053807]
- WSC2 (located in plasma membrane (part of cellular bud neck)) [direct assay: PMID 20652590]
- WSC2 (located in plasma membrane (part of cellular bud)) [direct assay: PMID 20652590]
- WSC2 (located in plasma membrane) [direct assay: PMID 27337501]
- WSC2 (located in site of polarized growth) [direct assay: PMID 11545731]